Caption: Loss of CAV-1 and myofibroblast differentiation. a In the cell membrane of normal fibroblasts, many CAV-1 molecules are located in the lipid raft. These cells mainly depend on the OXPHOS pathway for energy production due to the high number of mitochondria. b Exposure to ROS in the TME increases autophagy and loss of CAV-1. Lack of mitochondria shifts metabolism towards glycolysis, and lactate generation drives myofibroblast differentiation. c Catabolic CAFs tend to couple with anabolic cancer cells in a metabolic compartment. Anabolic cancer cells have mitochondrial reach cytoplasm and deeply depend on OXPHOS. This phenomenon is known as “the reverse Warburg effect.” CAV Caveolin, MCT monocarboxylate transporter, OXPHOS oxidation phosphorylation
Paper: The promising therapeutic effects of metformin on metabolic reprogramming of cancer-associated fibroblasts in solid tumors. Samaneh Mostafavi, et al. Cell Mol Biol Lett. 2022;27:58. PMC9308248, F2
Pathway figure: Promising therapeutic effects of metformin on metabolic reprogramming of cancer-associated fibroblasts in solid tumors
